Transcription factor: ELK1 (ETS transcription factor ELK1)
Species: Homo sapiens
Database: OmniPath curated transcription factor targets

Targets, with the resources that list them (30):
- FSHB (follicle stimulating hormone subunit beta): KEGG-MEDICUS
- SKP2 (S-phase kinase associated protein 2): CollecTRI, DoRothEA, TRRUST; PMID 16969077
- EGR1 (early growth response 1): CollecTRI, DoRothEA, DoRothEA-A, DoRothEA-reviews, ExTRI, FANTOM4, HTRI, HTRIdb, KEGG, NTNU.Curated, ReMap, RegNetwork, TRED; PMID 10194767, 10329706, 11739517, 12374773, 15449318, 16840354, 17967787, 18434015 and 6 more
- ZFP36 (ZFP36 zinc finger CCCH-type): CollecTRI, DoRothEA, ExTRI, NTNU.Curated, TRRUST; PMID 22433566
- FOSL1 (FOS like 1, AP-1 transcription factor subunit): CollecTRI, DoRothEA, DoRothEA-reviews, ExTRI, FANTOM4, KEGG, NTNU.Curated, TRRUST; PMID 15806162, 17082637
- ERBB2 (erb-b2 receptor tyrosine kinase 2): CollecTRI, DoRothEA, JASPAR, RegNetwork, TRED, TRRUST; PMID 7914192
- DAP3 (death associated protein 3): CollecTRI, DoRothEA, ExTRI, NTNU.Curated, TRRUST; PMID 19536094
- TLR9 (toll like receptor 9): CollecTRI, DoRothEA, DoRothEA-reviews, ExTRI, NTNU.Curated, TRRUST; PMID 15294971
- MAPK4 (mitogen-activated protein kinase 4): KEGG
- PTPRZ1 (protein tyrosine phosphatase receptor type Z1): CollecTRI, DoRothEA, DoRothEA-A, HTRI, HTRIdb, TRRUST; PMID 20224786
- SRF (serum response factor): CollecTRI, DoRothEA, DoRothEA-reviews, ExTRI, FANTOM4, NTNU.Curated, RegNetwork, TRED, TRRUST; PMID 15531578
- MECOM (MDS1 and EVI1 complex locus): CollecTRI, DoRothEA, NTNU.Curated, TRRUST; PMID 22689058
- CCND1 (cyclin D1): KEGG
- MAPK7 (mitogen-activated protein kinase 7): KEGG
- CGA (glycoprotein hormones, alpha polypeptide): KEGG-MEDICUS
- MCL1 (MCL1 apoptosis regulator, BCL2 family member): CollecTRI, DoRothEA, DoRothEA-A, DoRothEA-reviews, ExTRI, HTRI, HTRIdb, NTNU.Curated, Pavlidis2021, ReMap, RegNetwork, TRED, TRRUST; PMID 15542842, 21258408, 21362474, 23158473, 9880563
- BIRC2 (baculoviral IAP repeat containing 2): KEGG
- CITED2 (Cbp/p300 interacting transactivator with ED-rich tail 2): CollecTRI, DoRothEA, DoRothEA-reviews, TRRUST; PMID 16740701
- PSEN1 (presenilin 1): CollecTRI, DoRothEA, DoRothEA-reviews, ExTRI, GOA, NTNU.Curated, RegNetwork, TRED, TRRUST; PMID 12750007, 12928043
- EZH2 (enhancer of zeste 2 polycomb repressive complex 2 subunit): CollecTRI, DoRothEA, TRRUST; PMID 22222375
- PRKCA (protein kinase C alpha): CollecTRI, DoRothEA, DoRothEA-A, DoRothEA-reviews, ExTRI, NTNU.Curated, SIGNOR; PMID 16297876, 26010542, 19687146
- FUT4 (fucosyltransferase 4): CollecTRI, DoRothEA, DoRothEA-reviews, RegNetwork, TRED, TRRUST; PMID 11006292
- PDGFB (platelet derived growth factor subunit B): CollecTRI, DoRothEA, RegNetwork, TRED, TRRUST; PMID 9690620
- CCN5 (cellular communication network factor 5): CollecTRI, DoRothEA, TRRUST; PMID 16740701
- LHB (luteinizing hormone subunit beta): KEGG-MEDICUS
- MUC4 (mucin 4, cell surface associated): CollecTRI, DoRothEA, ExTRI, NTNU.Curated, SIGNOR, TRRUST; PMID 19757157
- EIF2AK1 (eukaryotic translation initiation factor 2 alpha kinase 1): CollecTRI, DoRothEA, NTNU.Curated, TRRUST; PMID 19133234
- TNFRSF10B (TNF receptor superfamily member 10b): CollecTRI, DoRothEA, NTNU.Curated, TRRUST; PMID 21044953, 22065586
- FOS (Fos proto-oncogene, AP-1 transcription factor subunit): CollecTRI, DoRothEA, DoRothEA-reviews, ExTRI, FANTOM4, KEGG, NTNU.Curated, ReMap, RegNetwork, TRED, TRRUST; PMID 11313879, 11557580, 11846562, 11850800, 12054430, 12231642, 15607527, 15746191 and 21 more
- EPHB2 (EPH receptor B2): KEGG
